Pathway: protein lipoylation via endogenous pathway
Organism: Saccharomyces cerevisiae (strain ATCC 204508 / S288c) (Baker's yeast)

Class: Protein modification

Sub-pathway: protein N(6)-(lipoyl)lysine from octanoyl-[acyl-carrier-protein]
Step 1 of 2: Octanoyltransferase, mitochondrial, gene LIP2 (YLR239C), UniProt Q06005, EC 2.3.1.181
  octanoyl-[ACP] + L-lysyl-[protein] = N(6)-octanoyl-L-lysyl-[protein] + holo-[ACP] + H(+) [RHEA:17665]
  Location: Mitochondrion
Step 2 of 2: Lipoyl synthase, mitochondrial, gene LIP5 (YOR196C), UniProt P32875, EC 2.8.1.8
  [[Fe-S] cluster scaffold protein carrying a second [4Fe-4S](2+) cluster] + N(6)-octanoyl-L-lysyl-[protein] + 2 oxidized [2Fe-2S]-[ferredoxin] + 2 S-adenosyl-L-methionine + 4 H(+) = [[Fe-S] cluster scaffold protein] + N(6)-[(R)-dihydrolipoyl]-L-lysyl-[protein] + 4 Fe(3+) + 2 hydrogen sulfide + 2 5'-deoxyadenosine + 2 L-methionine + 2 reduced [2Fe-2S]-[ferredoxin] [RHEA:16585]
  Cofactors: [4Fe-4S] cluster
  Location: Mitochondrion
  Evidence for the pathway: by sequence model
